Hydrocodone bitartrate (USP)
KEGG drug D03725
Also called: Hydrocodone bitartrate hemipentahydrate; Dicodid (TN)

## Properties
Formula: (C18H21NO3)2. (C4H6O6)2. 5H2O
Exact mass: 988.3900
Mol weight: 988.98

## Efficacy
Antitussive, Opioid receptor agonist

## Targets
OPRM1

## Pathways of the targets
Neuroactive ligand-receptor interaction (hsa04080)

## Metabolism
Enzyme: CYP3A4; CYP2D6, CYP2B6, CYP2C19

## Interactions
Drug interaction

## Class
Neuropsychiatric agent
DG01564  Opioid receptor agonist
DG01563  mu-Opioid receptor agonist
Metabolizing enzyme substrate
DG02919  CYP2B6 substrate
DG01639  CYP2C19 substrate
DG01644  CYP2D6 substrate
DG01633  CYP3A/CYP3A4 substrate
DG02913  CYP3A4 substrate

## Classification
Anatomical Therapeutic Chemical (ATC) classification > R RESPIRATORY SYSTEM > R05 COUGH AND COLD PREPARATIONS > R05D COUGH SUPPRESSANTS, EXCL. COMBINATIONS WITH EXPECTORANTS > R05DA Opium alkaloids and derivatives > R05DA03 Hydrocodone
USP drug classification > Analgesics > Opioid Analgesics, Long-acting > Hydrocodone
Drug groups > Neuropsychiatric agent > DG01564  Opioid receptor agonist > DG01563  mu-Opioid receptor agonist > DG01075  Hydrocodone
Drug groups > Metabolizing enzyme substrate > DG02919  CYP2B6 substrate > DG01075  Hydrocodone
Drug groups > Metabolizing enzyme substrate > DG01639  CYP2C19 substrate > DG01075  Hydrocodone
Drug groups > Metabolizing enzyme substrate > DG01644  CYP2D6 substrate > DG01075  Hydrocodone
Drug groups > Metabolizing enzyme substrate > DG01633  CYP3A/CYP3A4 substrate > DG02913  CYP3A4 substrate > DG01075  Hydrocodone
Target-based classification of drugs > G Protein-coupled receptors > Rhodopsin family > Opioid > OPRM1
Drug metabolizing enzymes and transporters [br08309.html] > Drug metabolizing enzymes

## Comment
Opium alkaloid
ATC code: R05DA03
Chemical structure group: DG01075
Product (DG01075): D03725<US>
Product (mixture): D00846<US> D02152<US> D11075<US> D11076<US>

## Cross-references
CAS: 34195-34-1
PubChem: 47205889
ChEBI: 5780
LigandBox: D03725
